Leukotriene A4
organism not stated, Comparative Toxicogenomics Database, MeSH D017572

Interactions in context:
- LTA4H protein results in increased metabolism of Leukotriene A4 (PMID 20840853)
- LTC4S protein results in increased metabolism of Leukotriene A4 (PMID 20840853)
